SYTL3 (Homo sapiens): relations recorded in Comparative Toxicogenomics Database

SYTL3 is affected by (-)-demecolcine [PMID 23649840]; S-(1,2-dichlorovinyl)-L-cysteine [PMID 35811015]; Vincristine [PMID 23649840]; aflatoxin B1 [PMID 22100608, 27153756]; all-trans-retinoic acid [PMID 23724009, 23830798, 33167477]; aristolochic acid A [PMID 33212167]; benzo[a]pyrene [PMID 20064835, 22228805, 27901495, 30157460]; benzo[e]pyrene [PMID 30157460]; bisphenol A [PMID 31601247]; calcitriol [PMID 26485663]; disodium selenite [PMID 18175754]; doxorubicin [PMID 29803840]; fulvestrant [PMID 31601247]; lipopolysaccharide [PMID 35811015]; methapyrilene [PMID 30157460]; methotrexate [PMID 24449571]; methyl methanesulfonate [PMID 23649840]; nickel atom [PMID 24768652, 25583101]; ozone [PMID 35430440]; potassium chromate [PMID 22714537]; propanal [PMID 26079696]; silicon dioxide [PMID 25895662]; sodium arsenite [PMID 29301061]; sunitinib [PMID 31533062]; temozolomide [PMID 31758290].
SYTL3 is affected by valproic acid [PMID 28001369, 29154799].